Chorismate biosynthesis in Roseobacter denitrificans (strain ATCC 33942 / OCh 114) (Erythrobacter sp. (strain OCh 114)) (Roseobacter denitrificans)

Class: Metabolic intermediate biosynthesis

Sub-pathway: chorismate from D-erythrose 4-phosphate and phosphoenolpyruvate
Step 2 of 7: 3-dehydroquinate synthase, gene aroB (RD1_3087), UniProt Q164J6, EC 4.2.3.4
  7-phospho-2-dehydro-3-deoxy-D-arabino-heptonate = 3-dehydroquinate + phosphate [RHEA:21968]
  Cofactors: Co(2+), Zn(2+), NAD(+)
  Location: Cytoplasm
  Evidence for the pathway: by sequence model
Step 4 of 7: Shikimate dehydrogenase (NADP(+)), gene aroE (RD1_0438), UniProt Q16CZ0, EC 1.1.1.25
  shikimate + NADP(+) = 3-dehydroshikimate + NADPH + H(+) [RHEA:17737]
  Evidence for the pathway: by sequence model
Step 6 of 7: 3-phosphoshikimate 1-carboxyvinyltransferase, gene aroA (RD1_3914), UniProt Q161H2, EC 2.5.1.19
  3-phosphoshikimate + phosphoenolpyruvate => 5-O-(1-carboxyvinyl)-3-phosphoshikimate + phosphate [RHEA:21256]
  Location: Cytoplasm
  Evidence for the pathway: by sequence model
Step 7 of 7: Chorismate synthase, gene aroC (RD1_0556), UniProt Q16CN2, EC 4.2.3.5
  5-O-(1-carboxyvinyl)-3-phosphoshikimate = chorismate + phosphate [RHEA:21020]
  Cofactors: FMNH2
  Evidence for the pathway: by sequence model
